# (S)-ureidoglycine aminohydrolase
KEGG ortholog K14977
Symbol: ylbA, UGHY
EC: 3.5.3.26

## Reactions catalysed
* (S)-Ureidoglycine + H2O <=> (S)-Ureidoglycolate + Ammonia (R05554)

## Pathways
* Purine metabolism (map00230)
* Metabolic pathways (map01100)
* Microbial metabolism in diverse environments (map01120)

## Functional classification
* Enzymes > 3. Hydrolases > 3.5  Acting on carbon-nitrogen bonds, other than peptide bonds > 3.5.3  In linear amidines > 3.5.3.26  (S)-ureidoglycine aminohydrolase

## Genes in model organisms
* Arabidopsis thaliana (thale cress): UGLYAH
* Escherichia coli K-12 MG1655: allE
* Oryza sativa japonica (Japanese rice): OsJ_24321
* Pseudomonas aeruginosa PAO1: PA1140

## Cross-references
* COG: COG3257
* GO: 0071522

## References
* Serventi F et al. Chemical basis of nitrogen recovery through the ureide pathway: formation and hydrolysis of S-ureidoglycine in plants and bacteria. ACS Chem Biol 5:203-14 (2010) doi:10.1021/cb900248n
